TACC3 (transforming, acidic coiled-coil containing protein 3)
Signalling relations curated in SPIKE. Organism: Homo sapiens.

- Member of: centromere-kinetochore (complex)